MNXR160463: Omega-3 desaturase (16:0/20:4(8Z,11Z,14Z,17Z))(PC sn-2)

Reaction: Phosphatidylcholine(16:0/20:4(8Z,11Z,14Z,17Z)) (MNXM1093726) + 2 Ferrocytochrome b5 (MNXM726614) + 2 NAD(+) (MNXM8) + 2 H2O (WATER) = Phosphatidylcholine(16:0/20:3(8Z,11Z,14Z)) (MNXM1093727) + 2 NADH (MNXM10) + 2 Ferricytochrome b5 (MNXM726596) + O2 (MNXM735438)
Not balanced or not checked.
Compounds:
- Phosphatidylcholine(16:0/20:4(8Z,11Z,14Z,17Z)) (MNXM1093726; biggM:pc160203n3)
- Ferrocytochrome b5 (MNXM726614; biggM:focytb5)
- NAD(+) (MNXM8; chebi:57540), C21H26N7O14P2, charge -1, SMILES NC(=O)C1=CC=C[N+]([C@@H]2O[C@H](COP(=O)([O-])OP(=O)([O-])OC[C@H]3O[C@@H](N4C=NC5=C4N=CN=C5N)[C@H](O)[C@@H]3O)[C@@H](O)[C@H]2O)=C1
- H2O (WATER; mnx:WATER), H2O, charge 0, SMILES [H]O[H]
- Phosphatidylcholine(16:0/20:3(8Z,11Z,14Z)) (MNXM1093727; biggM:pc160203n6)
- NADH (MNXM10; chebi:57945), C21H27N7O14P2, charge -2, SMILES NC(=O)C1=CN([C@@H]2O[C@H](COP(=O)([O-])OP(=O)([O-])OC[C@H]3O[C@@H](N4C=NC5=C4N=CN=C5N)[C@H](O)[C@@H]3O)[C@@H](O)[C@H]2O)C=CC1
- Ferricytochrome b5 (MNXM726596; biggM:ficytb5)
- O2 (MNXM735438; chebi:15379), O2, charge 0, SMILES O=O

The same reaction in each source database:
- BiGG PCW3DS_PALM_ETA_sn2_c (Omega-3 desaturase (16:0/20:4(8Z,11Z,14Z,17Z))(PC sn-2)): 2 H2O H2O + 2 Nicotinamide adenine dinucleotide + 2 Ferrocytochrome b5 + Phosphatidylcholine(16:0/20:4(8Z,11Z,14Z,17Z)) = 2 Nicotinamide adenine dinucleotide - reduced + O2 O2 + 2 Ferricytochrome b5 + Phosphatidylcholine(16:0/20:3(8Z,11Z,14Z))
